MNXR169084: Glutathione-specific gamma-glutamylcyclotransferase

Reaction: glutathione = L-cysteinylglycine + 5-oxo-L-proline
Mass and charge balanced.
EC numbers: 4.3.2.7 (glutathione-specific gamma-glutamylcyclotransferase)

The same reaction in each source database:
- BiGG GGCLUT2 (Glutathione-specific gamma-glutamylcyclotransferase): Cys Gly C5H10N2O3S + 5-Oxoproline = Reduced glutathione
- KEGG R11861 (glutathione gamma-glutamyl cyclotransferase (5-oxoproline-forming)): Glutathione <=> Cys-Gly + 5-Oxoproline
- MetaCyc RXN-19024: glutathione => L-cysteinylglycine + 5-oxo-L-proline
- Rhea 47724: glutathione = L-cysteinylglycine + 5-oxo-L-proline
- SABIO-RK 15394: Reduced glutathione = L-Cysteinylglycine + 5-Oxoproline
- ModelSEED rxn28948 (RXNQT-4304.c): GSH = Cys-Gly + 5-Oxoproline
